DTTP biosynthesis in Hyphomonas neptunium (strain ATCC 15444)

Class: Pyrimidine metabolism

Member: Thymidylate synthase, gene thyA (HNE_0459), UniProt Q0C504, EC 2.1.1.45
  dUMP + (6R)-5,10-methylene-5,6,7,8-tetrahydrofolate = 7,8-dihydrofolate + dTMP [RHEA:12104]
  Location: Cytoplasm
  Evidence for the pathway: by sequence model
